2-(4-methoxyphenyl)-1-(1-pentyl-indol-3-yl)methanone
Rattus norvegicus, Comparative Toxicogenomics Database, MeSH C000613875

Effects on cell and tissue processes:
- [Dronabinol results in increased chemosensory behavior] which results in increased susceptibility to 2-(4-methoxyphenyl)-1-(1-pentyl-indol-3-yl)methanone (PMID 26875756)
